Metsulfovax
KEGG compound C18934

Properties:
- Formula: C12H12N2OS
- Exact mass: 232.067
- Mol weight: 232.3015

Classification:
- Pesticides > Obsolete pesticides > Fungicides > Others

Cross-references:
- CAS: 21452-18-6
- PubChem: 124489606
- ChEBI: 82075
